A KEGG BRITE hierarchy (part 10 of 11)

Enzymes
      D08058 Ibuprofen arginine salt
      D08059 Ibuprofen sodium
      D09760 Ibuprofen sodium (USAN)
      D12597 Ibuprofen trelamine (USAN)
      D12598 Ibuprofen trelamine hydrochloride (USAN)
      D08501 Trolamine salicylate (USP)
      D07816 Diclofenac (USAN/INN)
      D00903 Diclofenac potassium (USP)
      D00904 Diclofenac sodium (JP19/USP)
      D07817 Diclofenac diethylamine
      D07818 Diclofenac epolamine
      D07819 Diclofenac calcium
      D00118 Naproxen (JP19/USP/INN)
      D00970 Naproxen sodium (USP)
      D10017 Naproxen etemesil (USAN)
      D00510 Phenylbutazone (JP19/USP/INN)
      D08363 Phenylbutazone calcium
      D08364 Phenylbutazone sodium
      D08324 Oxyphenbutazone (INN)
      D05319 Oxyphenbutazone hydrate
      D00120 Sulindac (JP19/USP/INN)
      D02355 Tolmetin (USAN/INN)
      D00158 Tolmetin sodium (JAN/USP)
      D01582 Acemetacin (JP19/INN)
      D08427 Proglumetacin (INN)
      D01765 Proglumetacin maleate (JAN)
      D08104 Ketorolac (INN)
      D00813 Ketorolac tromethamine (USP)
      D01545 Aceclofenac (JAN/INN)
      D01271 Bufexamac (JAN/INN)
      D00127 Piroxicam (JP19/USP/INN)
      D05511 Piroxicam betadex (USAN)
      D05512 Piroxicam cinnamate (USAN)
      D05513 Piroxicam olamine (USAN)
      D01767 Tenoxicam (JAN/USAN/INN)
      D07267 Droxicam (INN)
      D01866 Lornoxicam (JP19/USAN/INN)
      D00132 Ketoprofen (JP19/USP/INN)
      D08102 Ketoprofen lysine
      D08103 Ketoprofen sodium
      D02350 Fenoprofen (USAN/INN)
      D00968 Fenoprofen calcium (JAN/USP)
      D01344 Fenbufen (JP19/USAN/INN)
      D00330 Flurbiprofen (JP19/USP/INN)
      D01475 Flurbiprofen axetil (JAN)
      D02290 Flurbiprofen sodium (USP)
      D10254 Esflurbiprofen (JAN/USAN)
      D01325 Tiaprofenic acid (JAN/INN)
      D00463 Oxaprozin (JP19/USP/INN)
      D07268 Ibuproxam (INN)
      D03715 Dexibuprofen (USAN/INN)
      D03718 Dexibuprofen lysine (USAN)
      D01513 Alminoprofen (JP19/INN)
      D07269 Dexketoprofen (INN)
      D09568 Naproxcinod (USAN/INN)
      D08149 Loxoprofen (INN)
      D01709 Loxoprofen sodium hydrate (JP19)
      D00151 Mefenamic acid (JP19/USP/INN)
      D01183 Tolfenamic acid (JAN/INN)
      D01581 Flufenamic acid (JAN/USAN/INN)
      D01823 Ufenamate (JAN/INN)
      D03254 Flufenamate aluminum (JAN)
      D02341 Meclofenamic acid (USAN/INN)
      D00169 Meclofenamate sodium (USP)
      D08162 Meclofenamate sodium
      D00425 Nabumetone (JP19/USP/INN)
      D06072 Tenidap (USAN/INN)
      D06073 Tenidap sodium (USAN)
      D04102 Etofenamate (USAN/INN)
      D01675 Felbinac (JP19/USAN/INN)
      D01841 Felbinac ethyl (JAN)
      D08374 Piketoprofen (INN)
      D08375 Piketoprofen hydrochloride
      D00810 Choline salicylate (JAN/USAN/INN)
      D00566 Sodium salicylate (JP19/USP)
      D01811 Salicylamide (JAN/USP/INN)
      D00428 Salsalate (USP/INN)
      D00217 Acetaminophen (JP19/USP)
      D07294 Propacetamol (INN)
      D08434 Propacetamol hydrochloride
      D01578 Pranoprofen (JP19/INN)
      D05143 Nepafenac (JAN/USAN/INN)
      D07541 Bromfenac (INN)
      D03163 Bromfenac sodium (USAN)
      D00827 Magnesium salicylate (USP)
      D01090 Pamicogrel (JAN/INN)
      D01397 Ampiroxicam (JP19/INN)
      D01527 Epidihydrocholesterin (JAN)
      D01547 Zaltoprofen (JP19/INN)
      D01557 Glycol salicylate (JAN)
      D01718 Mofezolac (JAN/INN)
      D01788 Amfenac sodium (USAN)
      D03410 Carprofen (USP/INN)
      D05275 Orpanoxin (USAN/INN)
      D05451 Phenbutazone sodium glycerate (USAN)
      D05598 Pravadoline maleate (USAN)
      D05791 Salicylate meglumine (USAN)
      D06017 Tebufelone (USAN/INN)
      D06364 Zidometacin (USAN/INN)
      D07443 Amfenac (INN)
      D07453 Amtolmetin guacil (INN)
    PTGS2 (COX2) [HSA:5743] [KO:K11987]
      D07516 Benzydamine (INN)
      D01410 Benzydamine hydrochloride (JAN/USAN)
      D07517 Benzydamine salicylate
      D00109 Aspirin (JP19/USP)
      D05181 Aspirin aluminum (JP19)
      D07579 Aspirin calcium salt
      D07580 Aspirin DL-lysine (JAN)
      D07581 Aspirin magnesium salt
      D07582 Aspirin sodium
      D12595 Aspirin trelamine (USAN)
      D12596 Aspirin trelamine hydrochloride (USAN)
      D07141 Indobufen (INN)
      D07421 Aloxiprin (INN)
      D00141 Indomethacin (USP)
      D01565 Indometacin farnesil (JAN)
      D02110 Indomethacin sodium (USP)
      D00126 Ibuprofen (JP19/USP/INN)
      D01122 Ibuprofen piconol (JP19/USAN)
      D04490 Ibuprofen aluminum (USAN)
      D06606 Ibuprofen lysine (USAN)
      D08058 Ibuprofen arginine salt
      D08059 Ibuprofen sodium
      D09760 Ibuprofen sodium (USAN)
      D12597 Ibuprofen trelamine (USAN)
      D12598 Ibuprofen trelamine hydrochloride (USAN)
      D08501 Trolamine salicylate (USP)
      D07816 Diclofenac (USAN/INN)
      D00903 Diclofenac potassium (USP)
      D00904 Diclofenac sodium (JP19/USP)
      D07817 Diclofenac diethylamine
      D07818 Diclofenac epolamine
      D07819 Diclofenac calcium
      D00118 Naproxen (JP19/USP/INN)
      D00970 Naproxen sodium (USP)
      D10017 Naproxen etemesil (USAN)
      D00567 Celecoxib (JP19/USP/INN)
      D00510 Phenylbutazone (JP19/USP/INN)
      D08363 Phenylbutazone calcium
      D08364 Phenylbutazone sodium
      D08324 Oxyphenbutazone (INN)
      D05319 Oxyphenbutazone hydrate
      D00120 Sulindac (JP19/USP/INN)
      D02355 Tolmetin (USAN/INN)
      D00158 Tolmetin sodium (JAN/USP)
      D01252 Alclofenac (JAN/USP/INN)
      D00315 Etodolac (JP19/USP/INN)
      D01582 Acemetacin (JP19/INN)
      D08427 Proglumetacin (INN)
      D01765 Proglumetacin maleate (JAN)
      D08104 Ketorolac (INN)
      D00813 Ketorolac tromethamine (USP)
      D01545 Aceclofenac (JAN/INN)
      D01271 Bufexamac (JAN/INN)
      D00127 Piroxicam (JP19/USP/INN)
      D05511 Piroxicam betadex (USAN)
      D05512 Piroxicam cinnamate (USAN)
      D05513 Piroxicam olamine (USAN)
      D01767 Tenoxicam (JAN/USAN/INN)
      D07267 Droxicam (INN)
      D01866 Lornoxicam (JP19/USAN/INN)
      D00969 Meloxicam (JAN/USP/INN)
      D00132 Ketoprofen (JP19/USP/INN)
      D08102 Ketoprofen lysine
      D08103 Ketoprofen sodium
      D02350 Fenoprofen (USAN/INN)
      D00968 Fenoprofen calcium (JAN/USP)
      D01344 Fenbufen (JP19/USAN/INN)
      D00330 Flurbiprofen (JP19/USP/INN)
      D01475 Flurbiprofen axetil (JAN)
      D02290 Flurbiprofen sodium (USP)
      D10254 Esflurbiprofen (JAN/USAN)
      D01325 Tiaprofenic acid (JAN/INN)
      D00463 Oxaprozin (JP19/USP/INN)
      D07268 Ibuproxam (INN)
      D03715 Dexibuprofen (USAN/INN)
      D03718 Dexibuprofen lysine (USAN)
      D01513 Alminoprofen (JP19/INN)
      D07269 Dexketoprofen (INN)
      D09568 Naproxcinod (USAN/INN)
      D08149 Loxoprofen (INN)
      D01709 Loxoprofen sodium hydrate (JP19)
      D00151 Mefenamic acid (JP19/USP/INN)
      D01183 Tolfenamic acid (JAN/INN)
      D01581 Flufenamic acid (JAN/USAN/INN)
      D01823 Ufenamate (JAN/INN)
      D03254 Flufenamate aluminum (JAN)
      D02341 Meclofenamic acid (USAN/INN)
      D00169 Meclofenamate sodium (USP)
      D08162 Meclofenamate sodium
      D00568 Rofecoxib (JAN/USAN/INN)
      D02709 Valdecoxib (USAN/INN)
      D03716 Parecoxib (USAN/INN)
      D03717 Parecoxib sodium (USAN)
      D03710 Etoricoxib (USAN/INN)
      D03714 Lumiracoxib (USAN/INN)
      D10656 Polmacoxib (USAN/INN)
      D00425 Nabumetone (JP19/USP/INN)
      D08275 Niflumic acid (INN)
      D01049 Nimesulide (JAN/INN)
      D06072 Tenidap (USAN/INN)
      D06073 Tenidap sodium (USAN)
      D04102 Etofenamate (USAN/INN)
      D01675 Felbinac (JP19/USAN/INN)
      D01841 Felbinac ethyl (JAN)
      D08374 Piketoprofen (INN)
      D08375 Piketoprofen hydrochloride
      D00810 Choline salicylate (JAN/USAN/INN)
      D00566 Sodium salicylate (JP19/USP)
      D01811 Salicylamide (JAN/USP/INN)
      D00428 Salsalate (USP/INN)
      D00130 Diflunisal (JAN/USP/INN)
      D00217 Acetaminophen (JP19/USP)
      D07294 Propacetamol (INN)
      D08434 Propacetamol hydrochloride
      D01578 Pranoprofen (JP19/INN)
      D05143 Nepafenac (JAN/USAN/INN)
      D07541 Bromfenac (INN)
      D03163 Bromfenac sodium (USAN)
      D00827 Magnesium salicylate (USP)
      D01090 Pamicogrel (JAN/INN)
      D01397 Ampiroxicam (JP19/INN)
      D01547 Zaltoprofen (JP19/INN)
      D01557 Glycol salicylate (JAN)
      D01788 Amfenac sodium (USAN)
      D01974 Tilmacoxib (JAN/USAN/INN)
      D03410 Carprofen (USP/INN)
      D03652 Darbufelone mesylate (USAN)
      D03689 Deracoxib (USAN)
      D03712 Firocoxib (USAN/INN)
      D04863 Mavacoxib (USAN)
      D05275 Orpanoxin (USAN/INN)
      D05451 Phenbutazone sodium glycerate (USAN)
      D05598 Pravadoline maleate (USAN)
      D05791 Salicylate meglumine (USAN)
      D06017 Tebufelone (USAN/INN)
      D06364 Zidometacin (USAN/INN)
      D07443 Amfenac (INN)
      D07453 Amtolmetin guacil (INN)
      D07888 Eltenac (INN)
      D08657 Apricoxib (USAN/INN)
      D11020 Diclofenac etalhyaluronate sodium (JAN)
  Histone demethylase [EC:1.14.99.66]
    KDM1A (LSD1) [HSA:23028] [KO:K11450]
      D12263 Bomedemstat (USAN/INN)
      D12264 Bomedemstat tosylate (USAN)
      D12577 Seclidemstat (USAN/INN)
      D12578 Seclidemstat mesylate (USAN)
  Superoxide dismutase [EC:1.15.1.1]
    SOD1* [HSA_VAR:6647v1] [HSA:6647] [KO:K04565]
      D11811 Tofersen (JAN/USAN/INN)
  Xanthine dehydrogenase/oxidase [EC:1.17.1.4 1.17.3.2]
    XDH [HSA:7498] [KO:K00106]
      D00224 Allopurinol (JP19/USP/INN)
      D07564 Allopurinol sodium
      D07278 Tisopurine (INN)
      D01206 Febuxostat (JP19/USAN/INN)
      D11081 Febuxostat hydrate (JAN)
      D02365 Oxypurinol (USAN)
      D02896 Amflutizole (USAN/INN)
      D09786 Topiroxostat (JAN/INN)
  Ribonucleoside-diphosphate reductase [EC:1.17.4.1]
    RRM1 [HSA:6240] [KO:K10807]
      D01370 Cladribine (JAN/USP/INN)
      D07966 Fludarabine (INN)
      D01907 Fludarabine phosphate (JAN/USP)
      D03546 Clofarabine (JAN/USAN/INN)
      D02368 Gemcitabine (USAN/INN)
      D01155 Gemcitabine hydrochloride (JAN/USP)
      D10222 Gemcitabine elaidate (USAN/INN)
      D03378 Caracemide (USAN)
      D06100 Tezacitabine (USAN)
      D12387 Fosgemcitabine palabenamide (USAN/INN)
    RRM2 [HSA:6241] [KO:K10808]
      D00341 Hydroxyurea (USP)
  Vitamin-K-epoxide reductase [EC:1.17.4.4]
    VKORC1 [HSA:79001] [KO:K05357]
      D03798 Dicumarol (USAN)
      D08354 Phenindione (INN)
      D08682 Warfarin (INN)
      D00564 Warfarin sodium (USP)
      D01280 Warfarin potassium (JP19)
      D05457 Phenprocoumon (USAN/INN)
      D07064 Acenocoumarol (INN)
      D07131 Ethyl biscoumacetate (INN)
      D07135 Clorindione (INN)
      D07136 Diphenadione (INN)
      D07137 Tioclomarol (INN)
      D07969 Fluindione (INN)
      D07134 Flocoumafen (JAN)
      D09676 Tecarfarin (USAN/INN)
      D09677 Tecarfarin sodium (USAN)
  Thyroxine 5'-deiodinase [EC:1.21.99.4]
    DIO1 [HSA:1733] [KO:K01562]
      D00562 Propylthiouracil (JP19/USP/INN)
    DIO2 [HSA:1734] [KO:K17904]
      D00562 Propylthiouracil (JP19/USP/INN)
Transferases (EC2)
  Methyltransferases [EC:2.1.1.-]
    COMT [HSA:1312] [KO:K00545]
      D00152 Phloroglucinol (JAN)
      D08369 Polyphloroglucinol phosphate
      D00786 Tolcapone (JAN/USP/INN)
      D00781 Entacapone (JP19/USP/INN)
      D10825 Opicapone (JAN/USAN/INN)
      D01259 Flopropione (JP19/INN)
      D03241 Nitecapone (INN)
    DNMT [HSA:1786 1788 1789] [KO:K00558 K17398 K17399]
      D03021 Azacitidine (JAN/USAN/INN)
      D03665 Decitabine (USAN/INN)
    DNMT1 [HSA:1786] [KO:K00558]
      D11740 Roducitabine (USAN)
    TYMS [HSA:7298] [KO:K00560]
      D01064 Raltitrexed (JAN/USAN/INN)
      D07472 Pemetrexed (INN)
      D03828 Pemetrexed disodium (USAN)
      D06503 Pemetrexed sodium hydrate (JAN)
      D10596 Pemetrexed sodium hemipentahydrate (JAN)
      D11352 Pemetrexed tromethamine (USAN)
      D13147 Pemetrexed dipotassium heptahydrate
      D00584 Fluorouracil (JP19/USP/INN)
      D07974 Fluorouracil sodium salt
      D01244 Tegafur (JP19/USAN/INN)
      D01784 Carmofur (JP19/INN)
      D01223 Capecitabine (JAN/USP/INN)
      D04197 Floxuridine (USP/INN)
      D01309 Doxifluridine (JP19/INN)
      D04964 Metesind glucuronate (USAN)
      D10803 Plevitrexed (INN)
      D11447 Arfolitixorin (USAN/INN)
      D12388 Fosifloxuridine nafalbenamide
      D12528 Arfolitixorin sulfate (JAN)
    MLL1 (KMT2A) [HSA:4297] [KO:K09186]
      D13254 Bleximenib (USAN/INN)
      D13255 Bleximenib besylate (USAN)
    EZH [HSA:2145 2146] [KO:K17451 K11430]
      D11551 Valemetostat (INN)
      D11662 Valemetostat tosilate (JAN)
    EZH2 [HSA:2146] [KO:K11430]
      D11444 Tazemetostat (USAN/INN)
      D12602 Tulmimetostat (USAN/INN)
      D12845 Mevrometostat (JAN/USAN)
      D13349 Zeprumetostat (USAN/INN)
    EZH2* [HSA_VAR:2146v1] [HSA:2146] [KO:K11430]
      D11485 Tazemetostat hydrobromide (JAN/USAN)
    WHSC1 (MMSET, NSD2) [HSA:7468] [KO:K11424]
      D13280 Gintemetostat (USAN/INN)
      D13281 Gintemetostat tartrate (USAN)
  Acyltransferases [EC:2.3.1.-]
    DGAT1 [HSA:8694] [KO:K11155]
      D10657 Pradigastat sodium (USAN)
      D10664 Pradigastat (USAN)
    DGAT2 [HSA:84649] [KO:K11160]
      D13296 Ervogastat (USAN/INN)
    CPT [HSA:1374 1375 126129 1376] [KO:K08765 K19523 K19524 K08766]
      D08340 Perhexiline (INN)
      D05442 Perhexiline maleate (USAN)
    CPT1 [HSA:1374 1375 126129] [KO:K08765 K19523 K19524]
      D05292 Oxfenicine (USAN/INN)
    SOAT [HSA:6646 8435] [KO:K00637]
      D01202 Melinamide (JAN)
      D03012 Avasimibe (USAN/INN)
      D03447 Cetaben sodium (USAN)
      D03734 Eldacimibe (USAN/INN)
      D03735 Lecimibide (USAN)
    ALAS [HSA:211 212] [KO:K00643]
      D10003 Hemin (JAN)
    ALAS1 [HSA:211] [KO:K00643]
      D11702 Givosiran (USAN/INN)
      D11708 Givosiran sodium (JAN)
    LCAT [HSA:3931] [KO:K00650]
      D04268 Elastase ES
    KAT6A [HSA:7994] [KO:K11305]
      D12983 Prifetrastat (USAN)
    KAT6B [HSA:23522] [KO:K11306]
      D12983 Prifetrastat (USAN)
    CREBBP/EP300 [HSA:1387 2033] [KO:K04498]
      D12394 Inobrodib (USAN)
      D12924 Pocenbrodib (USAN/INN)
      D12925 Pocenbrodib hydrochloride (USAN)
    FASN [HSA:2194] [KO:K00665]
      D12391 Denifanstat (USAN/INN)
    SIRT6 [HSA:51548] [KO:K11416]
      D13109 Forvisirvat (USAN)
  gamma-Glutamyltransferase [EC:2.3.2.2]
    GGT [HSA:2678 2687 124975 2686] [KO:K18592 K00681]
      D02755 Acivicin (USAN/INN)
  E3 ubiquitin-protein ligase [EC:2.3.2.27]
    MDM2 [HSA:4193] [KO:K06643]
      D11219 Idasanutlin (USAN/INN)
      D12378 Navtemadlin (USAN/INN)
      D12399 Sulanemadlin (USAN/INN)
      D12417 Siremadlin (USAN/INN)
      D12418 Siremadlin succinate (USAN)
      D12621 Milademetan (USAN/INN)
      D12622 Milademetan tosylate (USAN)
      D12842 Brigimadlin (JAN/USAN/INN)
    MDM4 [HSA:4194] [KO:K10127]
      D12399 Sulanemadlin (USAN/INN)
  ATP citrate synthase [EC:2.3.3.8]
    ACLY (ACL) [HSA:47] [KO:K01648]
      D10691 Bempedoic acid (JAN/USAN/INN)
  Hexosyltransferases [EC:2.4.1.-]
    PYG [HSA:5834 5836 5837] [KO:K00688]
      D04537 Ingliforib (USAN/INN)
    UGCG [HSA:7357] [KO:K00720]
      D05032 Miglustat (JAN/USAN/INN)
      D09893 Eliglustat (USAN/INN)
      D09894 Eliglustat tartrate (JAN/USAN)
      D11439 Lucerastat (JAN/USAN/INN)
      D11633 Venglustat (USAN/INN)
      D13365 Nizubaglustat (USAN/INN)
    A3GALT2 [HSA:127550] [KO:K20736]
      D10429 Tergenpumatucel-L (USAN)
  Pentosyltransferases [EC:2.4.2.-]
    PNP [HSA:4860] [KO:K03783]
      D04245 Forodesine hydrochloride (JAN/USAN)
      D05396 Peldesine (USAN)
      D06596 Forodesine (USAN/INN)
      D10431 Ulodesine (USAN/INN)
      D10432 Ulodesine succinate (USAN)
    HPRT1 [HSA:3251] [KO:K00760]
      D04931 Mercaptopurine (INN)
      D00161 Mercaptopurine (USP)
      D08603 Tioguanine (INN)
      D06109 Thioguanine (USP)
    NAMPT [HSA:10135] [KO:K03462]
      D09678 Teglarinad chloride (USAN/INN)
    PARP [HSA:142 10038 10039 143] [KO:K24070 K28005 K10798]
      D09692 Veliparib (JAN/USAN/INN)
    PARP1 [HSA:142] [KO:K24070]
      D09730 Olaparib (JAN/USAN/INN)
      D10140 Niraparib (USAN)
      D11895 Niraparib tosylate (USAN)
      D10079 Rucaparib (USAN/INN)
      D10157 Rucaparib phosphate (USAN)
      D10982 Rucaparib camsylate (USAN)
      D10732 Talazoparib (USAN/INN)
      D10733 Talazoparib tosylate (USAN)
      D11426 Pamiparib (USAN/INN)
      D13232 Senaparib (INN)
      D09913 Iniparib (USAN/INN)
      D12981 Saruparib (USAN/INN)
      D13285 Itareparib (USAN/INN)
      D13366 Palacaparib (USAN/INN)
    PARP2 [HSA:10038] [KO:K28005]
      D09730 Olaparib (JAN/USAN/INN)
      D10140 Niraparib (USAN)
      D11895 Niraparib tosylate (USAN)
      D10079 Rucaparib (USAN/INN)
      D10157 Rucaparib phosphate (USAN)
      D10982 Rucaparib camsylate (USAN)
      D10732 Talazoparib (USAN/INN)
      D10733 Talazoparib tosylate (USAN)
      D11426 Pamiparib (USAN/INN)
      D13232 Senaparib (INN)
    PARP3 [HSA:10039] [KO:K10798]
      D10079 Rucaparib (USAN/INN)
      D10157 Rucaparib phosphate (USAN)
      D10982 Rucaparib camsylate (USAN)
      D11426 Pamiparib (USAN/INN)
    TIPARP (PARP7) [HSA:25976] [KO:K15259]
      D12408 Atamparib (USAN/INN)
  Alkyl/Aryl transferases [EC:2.5.1.-]
    FDPS [HSA:2224] [KO:K00787]
      D07281 Pamidronic acid (INN)
      D00941 Pamidronate disodium (USP)
      D07119 Alendronic acid (INN)
      D00939 Alendronate sodium (USP)
      D08056 Ibandronic acid (INN)
      D04486 Ibandronate sodium (USAN)
      D08484 Risedronic acid (INN)
      D00942 Risedronate sodium (USP)
      D03234 Sodium risedronate hydrate (JP19)
      D11570 Risedronate sodium monohydrate
      D08689 Zoledronic acid (INN)
      D01968 Zoledronic acid (USAN)
      D06378 Zoledronate disodium (USAN)
      D06379 Zoledronate trisodium (USAN)
      D10515 Zoledronic acid hemipentahydrate (JAN)
      D07123 Incadronate disodium hydrate (JAN)
      D08073 Incadronic acid (INN)
      D09198 Minodronic acid hydrate (JAN)
    GSTP1 [HSA:2950] [KO:K23790]
      D08917 Ezatiostat hydrochloride (USAN)
    FDFT1 [HSA:2222] [KO:K00801]
      D06609 Lapaquistat acetate (JAN/USAN)
    FNT [HSA:2339 2342] [KO:K05955 K05954]
      D04768 Lonafarnib (JAN/USAN/INN)
      D03720 Tipifarnib (USAN/INN)
      D13346 Darlifarnib (USAN/INN)
  Aminotransferase [EC:2.6.1.-]
    ABAT [HSA:18] [KO:K13524]
      D00399 Valproic acid (USP)
      D00304 Divalproex sodium (USP)
      D00710 Valproate sodium (USAN)
      D08667 Calcium valproate
      D00535 Vigabatrin (JAN/USP/INN)
  Phosphotransferase [EC:2.7.1.-]
    HK [HSA:3098 3099 3101 80201] [KO:K00844]
      D07257 Lonidamine (INN)
    GCK [HSA:2645] [KO:K12407]
      D11342 Dorzagliatin (USAN)
      D08970 Piragliatin (USAN)
      D12320 Cadisegliatin (USAN)
    TK2 [HSA:7084] [KO:K00857]
      D12465 Doxecitine (USAN/INN)
      D12466 Doxribtimine (USAN/INN)
    PKLR [HSA:5313] [KO:K12406]
      D11408 Mitapivat sulfate (USAN)
      D12362 Etavopivat (USAN/INN)
      D13032 Tebapivat (USAN/INN)
    PIK3C3 [HSA:5289] [KO:K00914]
      D05784 Safingol (USAN/INN)
      D05785 Safingol hydrochloride (USAN)
      D11319 Fimepinostat (USAN/INN)
    PIK3CA [HSA:5290] [KO:K00922]
      D10867 Copanlisib (USAN/INN)
      D10797 Copanlisib hydrochloride (USAN)
      D10798 Copanlisib hydrochloride hydrate (JAN)
      D11942 Inavolisib (USAN/INN)
      D11869 Paxalisib (USAN/INN)
      D12836 Risovalisib (INN)
      D12837 Risovalisib mesilate hydrate (JAN)
      D13290 Tersolisib (USAN/INN)
    PIK3CA* [HSA_VAR:5290v1] [HSA:5290] [KO:K00922]
      D11011 Alpelisib (JAN/USAN/INN)
    PIK3CD [HSA:5293] [KO:K00922]
      D10560 Idelalisib (JAN/USAN/INN)
      D10867 Copanlisib (USAN/INN)
      D10797 Copanlisib hydrochloride (USAN)
      D10798 Copanlisib hydrochloride hydrate (JAN)
      D10555 Duvelisib (USAN/INN)
      D11658 Duvelisib hydrate (JAN)
      D11437 Parsaclisib (USAN/INN)
      D11506 Parsaclisib hydrochloride (JAN/USAN)
      D11322 Umbralisib (USAN/INN)
      D11323 Umbralisib tosylate (USAN)
      D11159 Leniolisib phosphate (JAN/USAN)
      D10924 Dezapelisib (USAN/INN)
      D11267 Nemiralisib (USAN/INN)
      D11354 Nemiralisib succinate (USAN)
      D12009 Zandelisib (JAN/USAN/INN)
      D12514 Amdizalisib (USAN/INN)
    PIK3CG [HSA:5294] [KO:K21289]
      D10555 Duvelisib (USAN/INN)
      D11658 Duvelisib hydrate (JAN)
      D11896 Eganelisib (USAN)
    PIK3C [HSA:5290 5291 5293] [KO:K00922]
      D11158 Leniolisib (USAN/INN)
      D10189 Pictilisib (USAN/INN)
      D10543 Apitolisib (USAN/INN)
      D10552 Dactolisib (USAN/INN)
      D10584 Buparlisib (USAN/INN)
      D10609 Buparlisib hydrochloride (JAN/USAN)
      D10616 Dactolisib tosylate (USAN)
      D10635 Gedatolisib (USAN/INN)
      D10718 Omipalisib (USAN/INN)
      D11440 Bimiralisib (USAN/INN)
      D11501 Samotolisib (USAN)
      D11727 Voxtalisib (USAN/INN)
      D11774 Taselisib (USAN/INN)
  DNA polymerase [EC:2.7.7.7]
    POLA [HSA:5422 23649] [KO:K02320 K02321]
      D03546 Clofarabine (JAN/USAN/INN)
  Reverse transcriptase [EC:2.7.7.49]
    TERT [HSA:7015] [KO:K11126]
      D09629 Imetelstat (USAN/INN)
      D09630 Imetelstat sodium (USAN)
      D13071 Ateganosine (USAN/INN)
Hydrolases (EC3)
  Carboxylic-ester hydrolases [EC:3.1.1.-]
    LIPF [HSA:8513] [KO:K14452]
      D04028 Orlistat (JAN/USP/INN)
    LIPC [HSA:3990] [KO:K22283]
      D02047 Dextran sulfate sodium (JAN)
      D03343 Dextran sulfate sodium sulfur 5 (JP19)
    PNLIP [HSA:5406] [KO:K14073]
      D09208 Cetilistat (JAN/USAN/INN)
    PNLIP [HSA:5406 5407 5408] [KO:K14073 K14074 K14075]
      D04028 Orlistat (JAN/USP/INN)
    PLA2G [HSA:26279 30814 391013 50487 5319 5320 5322 64600 81579 8399 84647] [KO:K01047]
      D06283 Varespladib sodium (USAN)
    PLA2G4A [HSA:5321] [KO:K16342]
      D03938 Ecopladib (USAN/INN)
      D06600 Giripladib (USAN)
      D06674 Efipladib (USAN)
    PLA2G7 (LP-PLA2) [HSA:7941] [KO:K01062]
      D03650 Darapladib (JAN/USAN)
      D04368 Goxalapladib (USAN)
      D05728 Rilapladib (USAN)
      D06283 Varespladib sodium (USAN)
      D08107 Varespladib (USAN/INN)
      D08221 Varespladib methyl (USAN)
    ACHE [HSA:43] [KO:K01049]
      D08094 Itopride (INN)
      D02729 Itopride hydrochloride (JAN)
      D08838 Acotiamide hydrochloride (USAN)
      D02292 Gallamine triethiodide (USP)
      D02565 Dimetacrine (INN)
      D08555 Tacrine (INN)
      D02068 Tacrine hydrochloride (USP)
      D07869 Donepezil (JAN/INN)
      D00670 Donepezil hydrochloride (JP19/USP)
      D03822 Rivastigmine (JAN/USP/INN)
      D02558 Rivastigmine tartrate
      D04292 Galantamine (USAN/INN)
      D02173 Galantamine hydrobromide (JAN/USP)
      D09750 Ipidacrine hydrochloride hydrate (JAN)
      D12930 Benzgalantamine (USAN/INN)
      D12931 Benzgalantamine gluconate (USAN)
      D08261 Neostigmine (BAN)
      D00995 Neostigmine bromide (JAN/USP/INN)
      D00998 Neostigmine methylsulfate (JP19/USP)
      D00487 Pyridostigmine bromide (JP19/USP/INN)
      D01228 Distigmine bromide (JP19/INN)
      D01001 Ambenonium chloride (JP19/INN)
      D02193 Echothiophate iodide (USP)
      D00667 Demecarium bromide (USP/INN)
      D00196 Physostigmine (USP)
      D02418 Physostigmine salicylate (JAN/USP)
      D03826 Physostigmine sulfate (USP)
      D00043 Isoflurophate
      D10529 Paraoxon
      D00469 Pralidoxime chloride (USP)
      D01572 Pralidoxime iodide (JAN/USAN)
      D05590 Pralidoxime mesylate (USAN)
      D05215 Obidoxime chloride (USAN)
      D00994 Edrophonium chloride (JP19/USP/INN)
      D03239 Ladostigil tartrate (USAN)
      D03751 Icopezil maleate (USAN)
      D03823 Quilostigmine (USAN/INN)
      D05981 Suronacrine maleate (USAN)
      D06288 Velnacrine maleate (USAN)
      D06365 Zifrosilone (USAN)
      D09835 Zanapezil fumarate (JAN)
      D09917 Latrepirdine (USAN/INN)
      D09918 Latrepirdine dihydrochloride (USAN)
      D12318 Buntanetap (USAN)
      D12319 Buntanetap tartrate (USAN)
    BCHE [HSA:590] [KO:K01050]
      D04435 Hexafluorenium bromide (USAN)
      D03822 Rivastigmine (JAN/USP/INN)
      D02558 Rivastigmine tartrate
      D02193 Echothiophate iodide (USP)
      D00043 Isoflurophate
      D03239 Ladostigil tartrate (USAN)
    LIPA* [HSA_VAR:3988v1] [HSA:3988] [KO:K01052]
      D10377 Sebelipase alfa (USAN)
    MGLL [HSA:11343] [KO:K01054]
      D13114 Irafamdastat (USAN)
    LPL [HSA:4023] [KO:K01059]
      D02047 Dextran sulfate sodium (JAN)
      D03343 Dextran sulfate sodium sulfur 5 (JP19)
      D05255 Omega-3-acid ethyl esters (USP)
      D03747 Ibrolipim (USAN/INN)
      D04268 Elastase ES
    LPL* [HSA_VAR:4023v1] [HSA:4023] [KO:K01059]
      D10843 Alipogene tiparvovec (INN)
    RPE65 [HSA:6121] [KO:K11158]
      D11008 Voretigene neparvovec (USAN/INN)
    RARRES3 (DDX58, RIG1) [HSA:5920] [KO:K23266]
      D11385 Inarigivir soproxil (USAN)
  Phosphatases [EC:3.1.3.-]
    ALPI (IAP) [HSA:248] [KO:K01077]
      D12277 Ilofotase alfa (USAN/INN)
    ALPL [HSA:249] [KO:K01077]
      D12991 Efzimfotase alfa (USAN/INN)
    ALPL* [HSA_VAR:249v1] [HSA:249] [KO:K01077]
      D10595 Asfotase alfa (USAN/INN)
    NT5E (CD73) [HSA:4907] [KO:K19970]
      D10963 Oleclumab (USAN/INN)
      D12373 Quemliclustat (USAN/INN)
      D12401 Uliledlimab (USAN/INN)
      D13146 Mavrostobart (USAN/INN)
    PPP2C [HSA:5515 5516] [KO:K04382]
      D04262 Fostriecin sodium (USAN)
    PPP3C/PPP3R/CHP [HSA:5530 5532 5533 5534 5535 11261 63928] [KO:K04348 K06268 K17610 K17611]
      D08556 Tacrolimus (INN)
      D00107 Tacrolimus (USP/INN)
      D05480 Pimecrolimus (JAN/USAN/INN)
      D00184 Cyclosporine (USP)
      D09033 Voclosporin (JAN/USAN/INN)
      D10983 Ruclosporin (USAN/INN)
    PPP4C [HSA:5531] [KO:K15423]
      D04262 Fostriecin sodium (USAN)
    PTPN1 [HSA:5770] [KO:K05696]
      D04050 Ertiprotafib (USAN/INN)
      D06252 Trodusquemine (USAN/INN)
    PTPN11 [HSA:5781] [KO:K07293]
      D12799 Vociprotafib (USAN/INN)
      D12892 Migoprotafib (USAN/INN)
    INPP5D (SHIP1) [HSA:3635] [KO:K03084]
      D11275 Rosiptor (USAN/INN)
      D11276 Rosiptor acetate (USAN)
  Phosphodiesterases [EC:3.1.4.-]
    SMPD1* [HSA_VAR:6609v1] [HSA:6609] [KO:K12350]
      D10820 Olipudase alfa (USAN/INN)
    PDE [HSA:10846 27115 50940 5136 5137 5138 5139 5140 5141 5142 5143 5144 5150 5151 5153 8622] [KO:K18438 K18436 K13298 K13755 K18283 K19021 K13296 K13293 K18437]
      D07425 Papaverine (BAN)
      D02218 Papaverine hydrochloride (JP19/USP)
      D07439 Papaverine sulfate
      D07089 Moxaverine (INN)
      D08238 Moxaverine hydrochloride
      D07546 Bucladesine (INN)
      D01238 Bucladesine sodium (JAN)
      D01220 Trapidil (JP19/INN)
      D07961 Flavoxate (INN)
      D00718 Flavoxate hydrochloride (JP19/USP)
      D00691 Dyphylline (USP)
      D02017 Oxtriphylline (USP)
      D01771 Proxyphylline (JAN/INN)
      D00371 Theophylline (JP19)
      D01712 Theophylline sodium acetate (JAN)
      D06103 Theophylline (USP)
      D06104 Theophylline sodium glycinate (USP)
      D00227 Aminophylline (USP/INN)
      D05429 Aminophylline hydrate (JP19)
      D11630 Aminophylline dihydrate
      D03075 Bemoradan (USAN/INN)
      D04006 Enprofylline (USAN/INN)
      D05278 Oxagrelate (USAN/INN)
      D05612 Prinoxodan (USAN/INN)
      D06132 Tibenelast sodium (USAN)
      D09822 Theosalicin (JAN)
    PDE [HSA:5153 5138 5139 5140 5141 5142 5143 5144 8654] [KO:K13755 K18283 K19021 K13296 K13293 K13762]
      D00528 Caffeine (USP)
      D01453 Caffeine hydrate (JP19)
      D07603 Caffeine citrate (USP)
    PDE1 [HSA:5136 5153 5137] [KO:K13755]
      D11883 Lenrispodun (USAN)
      D11884 Lenrispodun phosphate (USAN)
    PDE2A [HSA:5138] [KO:K18283]
      D03898 Doxofylline (USAN/INN)
    PDE3 [HSA:5139 5140] [KO:K19021 K13296]
      D01896 Cilostazol (JP19/USP/INN)
      D00231 Inamrinone (USP)
      D02084 Inamrinone ethylenelactate
      D00417 Milrinone (JAN/USP/INN)
      D02085 Milrinone lactate
      D04004 Enoximone (USAN/INN)
      D04720 Levosimendan (USAN/INN)
      D07455 Anagrelide (INN/BAN)
      D02933 Anagrelide hydrochloride (USP)
      D10255 Anagrelide hydrochloride hydrate (JAN)
      D11743 Ensifentrine (USAN/INN)
      D01385 Ibudilast (JP19/INN)
      D01133 Pimobendan (JAN/USAN/INN)
      D01198 Toborinone (JAN/USAN/INN)
      D01690 Vesnarinone (JAN/USAN/INN)
      D02042 Olprinone hydrochloride hydrate (JAN)
      D04508 Imazodan hydrochloride (USAN)
      D04529 Indolidan (USAN/INN)
      D04628 Isomazole hydrochloride (USAN)
      D04751 Lixazinone sulfate (USAN)
      D05514 Piroximone (USAN)
      D08294 Olprinone (INN)
      D09843 Beradilol monoethyl maleate (JAN)
    PDE4 [HSA:5141 5142 5143 5144] [KO:K13293]
      D07088 Drotaverine (INN)
      D07879 Drotaverine hydrochloride
      D05744 Roflumilast (JAN/USAN/INN)
      D10873 Crisaborole (USAN/INN)
      D08860 Apremilast (JAN/USAN)
      D01630 Propentofylline (JAN/INN)
      D11743 Ensifentrine (USAN/INN)
      D01385 Ibudilast (JP19/INN)
      D01704 Cilomilast (JAN/USAN/INN)
      D01783 Rolipram (JAN/USAN/INN)
      D02655 Etazolate hydrochloride (USAN)
      D02985 Arofylline (USAN/INN)
      D03516 Cipamfylline (USAN/INN)
      D04185 Filaminast (USAN/INN)
      D05474 Piclamilast (USAN/INN)
      D09020 Tofimilast (INN/USAN)
      D11305 Lotamilast (USAN/INN)
      D11314 Difamilast (JAN/USAN)
      D12397 Tranimilast (USAN/INN)
      D12822 Idrebormilast (USAN)
    PDE4A [HSA:5141] [KO:K13293]
      D00302 Dipyridamole (JP19/USP/INN)
    PDE4B [HSA:5142] [KO:K13293]
      D12975 Nerandomilast (JAN/USAN/INN)
    PDE4D [HSA:5144] [KO:K13293]
      D12173 Zatolmilast (USAN)
    PDE5 [HSA:8654] [KO:K13762]
      D00302 Dipyridamole (JP19/USP/INN)
      D08514 Sildenafil (INN)
      D02229 Sildenafil citrate (JAN/USP)
      D02008 Tadalafil (JAN/USP/INN)
      D08668 Vardenafil (USAN/INN)
      D02731 Vardenafil dihydrochoride (USAN)
      D03260 Vardenafil hydrochloride hydrate (JAN)
      D09989 Vardenafil hydrochloride (USP)
      D03217 Avanafil (USAN/INN)
      D10027 Udenafil (USAN/INN)
      D03657 Dasantafil (USAN/INN)
      D09621 Gisadenafil (USAN/INN)
      D09622 Gisadenafil besylate (USAN)
    PDE9 [HSA:5152] [KO:K13761]
      D12203 Tovinontrine (USAN/INN)
      D13001 Edelinontrine (USAN/INN)
    PDE10A [HSA:10846] [KO:K18438]
      D11171 Mardepodect (USAN/INN)
      D11245 Balipodect (USAN/INN)
      D13073 Gemlapodect (USAN/INN)
    ENPP2 (ATX) [HSA:5168] [KO:K01122]
      D11844 Ziritaxestat (USAN/INN)
  Sulfatases [EC:3.1.6.-]
    STS [HSA:412] [KO:K01131]
      D09915 Irosustat (USAN/INN)
    GALNS* [HSA_VAR:2588v1] [HSA:2588] [KO:K01132]
      D10333 Elosulfase alfa (USAN)
    ARSA [HSA:410] [KO:K01134]
      D12877 Atidarsagene autotemcel (USAN/INN)
      D12462 Cebsulfase alfa (USAN/INN)
    ARSB* [HSA_VAR:411v1] [HSA:411] [KO:K01135]
      D06565 Galsulfase (USAN/INN)
    IDS* [HSA_VAR:3423v1] [HSA:3423] [KO:K01136]
      D04499 Idursulfase (USAN/INN)
      D11025 Idursulfase beta (INN)
      D11812 Pabinafusp alfa (genetical recombination) (JAN)
      D13242 Verenafusp alfa (INN)
      D12806 Tividenofusp alfa (USAN/INN)
  Glycosidases [EC:3.2.1.-]
    AMY [HSA:279 280] [KO:K01176]
      D00216 Acarbose (JAN/USAN/INN)
    GAA [HSA:2548] [KO:K12316]
      D00216 Acarbose (JAN/USAN/INN)
      D00625 Miglitol (JP19/USAN/INN)
      D01665 Voglibose (JP19/USAN/INN)
      D09605 Duvoglustat (USAN/INN)
      D09606 Duvoglustat hydrochloride (USAN)
      D09779 Emiglitate (JAN/INN)
      D11828 Clervonafusp alfa (USAN/INN)
    GAA* [HSA_VAR:2548v1] [HSA:2548] [KO:K12316]
      D03207 Alglucosidase alfa (USAN/INN)
      D11744 Avalglucosidase alfa (USAN/INN)
      D11798 Cipaglucosidase alfa (USAN)
    GANC [HSA:2595] [KO:K12317]
      D00216 Acarbose (JAN/USAN/INN)
      D00625 Miglitol (JP19/USAN/INN)
      D01665 Voglibose (JP19/USAN/INN)
      D09779 Emiglitate (JAN/INN)
    MGAM [HSA:8972] [KO:K12047]
      D00216 Acarbose (JAN/USAN/INN)
      D00625 Miglitol (JP19/USAN/INN)
      D01665 Voglibose (JP19/USAN/INN)
      D09779 Emiglitate (JAN/INN)
    MAN2B1* [HSA_VAR:4125v1] [HSA:4125] [KO:K12311]
      D11024 Velmanase alfa (USAN/INN)
    GUSB [HSA:2990] [KO:K01195]
      D01805 Aceglatone (JAN/INN)
    GUSB* [HSA_VAR:2990v1] [HSA:2990] [KO:K01195]
      D11004 Vestronidase alfa (USAN/INN)
    GLA* [HSA_VAR:2717v1] [HSA:2717] [KO:K01189]
      D02784 Agalsidase alfa (USAN/INN)
      D03228 Agalsidase beta (INN)
      D11685 Pegunigalsidase alfa (USAN/INN)
    GLA* [HSA_VAR:2717v2] [HSA:2717] [KO:K01189]
      D05031 Migalastat hydrochloride (JAN/USAN)
    GBA* [HSA_VAR:2629v1] [HSA:2629] [KO:K01201]
      D02810 Alglucerase (JAN/USAN/INN)
      D03020 Imiglucerase (USAN/INN)
      D09029 Velaglucerase alfa (USAN)
      D09675 Taliglucerase alfa (USAN/INN)
    SI [HSA:6476] [KO:K01203]
      D03342 Camiglibose (USAN)
    SI* [HSA_VAR:6476v1] [HSA:6476] [KO:K01203]
      D05782 Sacrosidase (USAN)
    NAGLU* [HSA_VAR:4669v1] [HSA:4669] [KO:K01205]
      D11199 Lesinidase alfa (USAN/INN)
    IDUA* [HSA_VAR:3425v1] [HSA:3425] [KO:K01217]
      D04670 Laronidase (USAN)
    HPSE [HSA:10855] [KO:K07964]
      D11764 Necuparanib (USAN/INN)
      D11765 Necuparanib sodium (USAN)
    OGA [HSA:10724] [KO:K15719]
      D12955 Ceperognastat (USAN)
  ADP-ribosyl cyclase [EC:3.2.2.6]
    CD38 [HSA:952] [KO:K01242]
      D10777 Daratumumab (USAN)
      D11050 Isatuximab (USAN/INN)
      D12315 Ciltacabtagene autoleucel (USAN/INN)
      D11945 Mezagitamab (USAN/INN)
      D12862 Noraramtide (USAN)
  Glutaminase [EC:3.5.1.2]
    GLS [HSA:2744] [KO:K01425]
      D11738 Telaglenastat (USAN/INN)
      D11739 Telaglenastat hydrochloride (USAN)
  Histone deacetylase [EC:3.5.1.98]
    HDAC [HSA:3065 3066 8841 9759 10014 10013 51564 55869 9734 83933 79885] [KO:K06067 K11404 K11406 K11407 K11408 K11405 K11409 K18671 K11418]
      D06320 Vorinostat (JAN/USAN)
      D06637 Romidepsin (JAN/USAN/INN)
      D10319 Panobinostat (USAN/INN)
      D10019 Panobinostat lactate (JAN)
      D08870 Belinostat (USAN/INN)
      D09338 Entinostat (JAN/USAN/INN)
      D13021 Resminostat (INN)
      D12742 Givinostat (USAN/INN)
      D12743 Givinostat hydrochloride (USAN)
      D10060 Abexinostat (USAN)
      D10084 Abexinostat hydrochloride (USAN)
      D10321 Quisinostat (USAN/INN)
      D10322 Quisinostat hydrochloride (USAN)
      D10977 Remetinostat (USAN/INN)
      D12551 Bocodepsin (USAN)
      D12552 Bocodepsin besylate (USAN)
    HDAC1 [HSA:3065] [KO:K06067]
      D10993 Tucidinostat (JAN/USAN/INN)
      D05988 Tacedinaline (USAN/INN)
      D09357 Mocetinostat dihydrobromide (USAN)
      D09641 Mocetinostat (USAN/INN)
      D11182 Tinostamustine (USAN/INN)
      D11319 Fimepinostat (USAN/INN)
      D11442 Nanatinostat (USAN)
    HDAC2 [HSA:3066] [KO:K06067]
      D10993 Tucidinostat (JAN/USAN/INN)
      D09357 Mocetinostat dihydrobromide (USAN)
      D09641 Mocetinostat (USAN/INN)
      D11182 Tinostamustine (USAN/INN)
      D11319 Fimepinostat (USAN/INN)
      D11442 Nanatinostat (USAN)
    HDAC3 [HSA:8841] [KO:K11404]
      D10993 Tucidinostat (JAN/USAN/INN)
      D09357 Mocetinostat dihydrobromide (USAN)
      D09641 Mocetinostat (USAN/INN)
      D11182 Tinostamustine (USAN/INN)
      D11319 Fimepinostat (USAN/INN)
      D11442 Nanatinostat (USAN)
    HDAC4 [HSA:9759] [KO:K11406]
      D11319 Fimepinostat (USAN/INN)
    HDAC5 [HSA:10014] [KO:K11406]
      D11319 Fimepinostat (USAN/INN)
    HDAC6 [HSA:10013] [KO:K11407]
      D10661 Ricolinostat (USAN/INN)
      D10918 Citarinostat (USAN/INN)
      D11182 Tinostamustine (USAN/INN)
      D11319 Fimepinostat (USAN/INN)
    HDAC7 [HSA:51564] [KO:K11408]
      D11319 Fimepinostat (USAN/INN)
    HDAC8 [HSA:55869] [KO:K11405]
      D09357 Mocetinostat dihydrobromide (USAN)
      D09641 Mocetinostat (USAN/INN)
      D11319 Fimepinostat (USAN/INN)
      D11442 Nanatinostat (USAN)
    HDAC9 [HSA:9734] [KO:K11409]
      D11319 Fimepinostat (USAN/INN)
    HDAC10 [HSA:83933] [KO:K18671]

The hierarchy described above: Target-based Classification of Drugs
KEGG BRITE hierarchy br08310
